Scn3b (MGI:MGI:1918882)
Organism: Mus musculus
Type: Gene Ontology causal activity model

Annotated activities:
- Scn3b acts causally upstream of or within cardiac conduction (occurs in heart ventricle) [mutant phenotype: PMID 19351516]
- Scn3b acts causally upstream of or within ventricular cardiac muscle cell action potential (occurs in ventricle cardiac muscle; occurs in cardiac muscle cell) [mutant phenotype: PMID 19351516]
- Scn3b has voltage-gated sodium channel activity involved in cardiac muscle cell action potential; occurs in cardiac muscle cell; occurs in ventricle cardiac muscle [mutant phenotype: PMID 19351516]